Flavonoids Alleviate Peripheral Neuropathy Induced by Anticancer Drugs
Flavonoids Alleviate Peripheral Neuropathy Induced by Anticancer Drugs. Manaal Siddiqui, et al. Cancers (Basel). 2021 Apr;13(7):1576. PMC8036789, F4a

The actions of anticancer drugs (left column) and flavonoids (right column) on a dorsal root ganglion. (a) Simplified Overview. Flavonoids counteract anticancer drugs and increase mitochondrial damage, proinflammatory cytokine production, receptor sensitization, and the likelihood of an action potential. Also depicted is how anticancer drugs increase satellite glial cell coupling and excitability. (b) Anticancer Drugs on Proinflammatory Cytokine Production at the DRG. Anticancer drugs increase the translation of proinflammatory cytokines, prostaglandins, and NO through SIRT1 pathway downregulation and NF-κB activation. This leads to receptor sensitization and an increased likelihood of an action potential firing; (c) Flavonoids on Anticancer Drug- Induced Proinflammatory Cytokine Production in the DRG. Flavonoids counteract anticancer drugs’ actions at the DRG by inhibiting the translocation of NF-κB, upregulating the SIRT1 pathway, and inhibiting the production of proinflammatory cytokines and prostaglandins. These actions decrease inflammation and consequently decrease the likelihood of AP firing and receptor sensitization; (d) Anticancer Drugs on Ion Channels and NT Production at the DRG. Anticancer drugs increase the expression of ion channels such as TRPV1 and N-type VGCC, increasing intracellular Ca2+ concentrations and consequently increasing NT release. It also results in a dorsal root reflex; (e) Flavonoids on Anticancer Drug-Induced Increases in NT Production and Ion Channel Expression. 6-MeOF triggers GABAA receptors, decreasing an AP’s likelihood and consequently reducing NT release and alleviating pain; (f) Anticancer Drugs on the DRG’s Oxidative Stress Level. Anticancer drugs increase mitochondrial oxidant production, resulting in lipid peroxidation and tyrosine nitrosylation, lowering GSH levels in the cell and increases oxidative stress, causing neuronal damage; (g) Flavonoids on Anticancer Drug-Induced Increases in DRG Oxidative Stress. Flavonoids counteract the increase in oxidative stress by increasing the translation of GSH and directly scavenging reactive oxygen species; (h) Anticancer Drugs on Satellite Glial Cells. Anticancer drugs increase the expression of gap junctions that connect astrocytes surrounding the same and different DRGs. They also connect SGCs and neurons. Ca2+ waves travel through these gap junctions, reducing the membrane potential of SGCs and increasing the likelihood of AP firing in neurons. The Ca2+ waves are hypothetically generated by the anticancer drug-induced increase in P2X levels following inflammation. Oxaliplatin blocks the production of Kir4.1, disrupting the extracellular concentration of K+ and leading to an increased likelihood of an AP; (i) Flavonoids on Anticancer Drug Effects in Satellite Glial Cells. No relevant research was found on how flavonoids counteract anticancer drug effects on SGCs.

Automatic matches of the figure's words to Homo sapiens gene names (unchecked): COX5A, AIMP2, AN, PRKAA1, PRKAA2, PRKAB1, PRKAB2, PRKAG1, PRKAG2, PRKAG3, TLR4, SOAT1, STAT1, STAT2, STAT3, STAT4, STAT6, STAT5A, STAT5B, NFKB1, CXCL12, RELA, RELB, REL, NFKB2, CX3CL1, LAT2, TNF, CCL2, NOS1, NOS2, NOS3, COX8A, CPOX, COX5B, COX6C, COX7C, COX4I1, COX4I2, COX6A1, COX6A2, COX6B1, COX6B2, COX7A1, COX7A2, COX7B, COX7B2, COX8C, PTGS2, MTCO2P12, PGD, PHGDH, EPHB2, MAPK1, MAPK3, MAPK11, MAPK12, MAPK13, MAPK14, MAPK8, MAPK9, MAPK10, CRK, GRAP2, AHSA1, POLDIP2, PRRT2, PRKCA, PRKCB, PRKCD, PRKCE, PRKCG, PRKCH, PRKCI, PRKCQ, PRKCZ, PRKD3, PRKAR1A, PRKAR1B, PRKAR2A, PRKAR2B, PRKACA, PRKACB, PRKACG, CREB1, CREB3, CREB5, CREB3L1, CREB3L2, CREB3L3, CREB3L4, CREM, ATF1, ATF2, GDNF, PLAU, CAMK2G, SPARC, INTU, TRV-AAC1-4, NGF, TRAK1, HSPG2, PLCE1, PLCZ1, PLCB1, PLCB2, PLCB3, PLCB4, PLCD1, PLCD3, PLCD4, PLCG1, PLCG2, ATP8A2
